EC 3.4.21.118: kallikrein 8

Other names: neuropsin; ovasin; serine protease 19; TADG-14; tumor-associated differentially expressed gene 14
Class: Hydrolases (EC 3.-.-.-) > Acting on peptide bonds (peptidases) (EC 3.4.-.-) > Serine endopeptidases (EC 3.4.21.-)
Reaction catalysed:
- Cleavage of amide substrates following the basic amino acids Arg or Lys at the P1 position, with a preference for Arg over Lys
Comments:
- Activated by removal of an N-terminal prepropeptide.
- The highest amidolytic activity is observed using Boc-Val-Pro-Arg-|-7-amido-4-methylcoumarin, which is a substrate of alpha-thrombin.
- Substrates lacking basic amino acids in the P1 position are not cleaved.
- Degrades casein, fibronectin, gelatin, collagen type IV, fibrinogen, and high-molecular-mass kininogen and is associated with diseases such as ovarian cancer and Alzheimer's disease.
- Belongs to peptidase family S1A.

Swiss-Prot proteins (3 in 3 organisms):
- Homo sapiens (Human): KLK8 (O60259)
- Mus musculus (Mouse): Klk8 (Q61955)
- Rattus norvegicus (Rat): Klk8 (O88780)
